One subsystem of OptFlux repository model iSO783, a genome-scale metabolic model of Shewanella oneidensis MR-1: 10 reactions and 11 genes.

reaction | equation | compartment | EC | gene rule | PMID
phosphoglycerate dehydrogenase | 3 Phospho D glycerate + Nicotinamide adenine dinucleotide => 3 Phosphohydroxypyruvate + H + Nicotinamide adenine dinucleotide reduced | cytosol | 1.1.1.95 | SO0862 | -
phosphoserine transaminase | 3 Phosphohydroxypyruvate + L Glutamate => 2 Oxoglutarate + O Phospho L serine | cytosol | 2.6.1.52 | SO2410 | -
phosphoserine phosphatase L serine | H2O + O Phospho L serine => Phosphate + L Serine | cytosol | 3.1.3.3 | SO1223 | -
glycine hydroxymethyltransferase | L Serine + 5 6 7 8 Tetrahydrofolate <=> Glycine + H2O + 5 10 Methylenetetrahydrofolate | cytosol | 2.1.2.1 | SO3471 | -
glycine C acetyltransferase | Acetyl CoA + Glycine <=> L 2 Amino 3 oxobutanoate + Coenzyme A | cytosol | 2.3.1.29 | SO4674 | -
Glycyl tRNA synthetase | ATP + Glycine + tRNA Gly HOX => AMP + Glycyl tRNA Gly + Diphosphate | cytosol | 6.1.1.14 | SO0014 and SO0015 | -
serine O acetyltransferase | Acetyl CoA + L Serine <=> O Acetyl L serine + Coenzyme A | cytosol | 2.3.1.30 | SO2262 | -
L serine deaminase | L Serine => Ammonium + Pyruvate | cytosol | 4.3.1.17 | SO2248 | -
Seryl tRNA synthetase | ATP + L Serine + tRNA Ser HOX => AMP + Diphosphate + L Seryl tRNA Ser | cytosol | 6.1.1.11 | SO2310 | -
L threonine dehydrogenase w AOBUTDs | Nicotinamide adenine dinucleotide + L Threonine => L 2 Amino 3 oxobutanoate + H + Nicotinamide adenine dinucleotide reduced | cytosol | 1.1.1.103 | SO4673 | -

Subsystem: Glycine and Serine Metabolism